Curated chemical-gene interactions, Comparative Toxicogenomics Database
Organism: Rattus norvegicus

The compound results in increased expression of mRNA:
- Acat2, Acsl3, Cables1, Csrp3, Cyp51, Dpysl2, Fads1, Fdft1, Fdps, Gpnmb, Hmgcs1, Idi1, Il1r2, Insig1, Msmo1, Ndrg1, Pcsk9, Pea15, Rab30, Rab32, Rhoq, Rragd, Slc6a6, Sqle, Stard4, Stk10, Stx3, Trim59, Vegfb, Wfdc2 (PMID 26821219)

The compound results in decreased expression of mRNA:
- Aass, Abcb11, Acox2, Acsm1, Acsm5, Aldh1a1, Bbox1, Bhmt, Bhmt2, Ces1d, Cyp2c11, Cyp4a1, Cyp4f4, Cyp8b1, Fbp1, Ftcd, G6pc1, Glyat, Gstt3, Hao2, Hmgcs2, Slc10a1, SLCO1A2, Sult2a6, Ttc36, Upb1, Urad (PMID 26821219)

Effects on cell and tissue processes:
- the compound results in decreased ATP biosynthetic process, in Heart, Cell Line (PMID 24968061)
- the compound results in decreased cell population proliferation, in Heart, Cell Line (PMID 24968061)
- the compound results in decreased glutathione biosynthetic process, in Heart, Cell Line (PMID 24968061)
- the compound affects regulation of cytosolic calcium ion concentration, in Heart, Cell Line (PMID 24968061)
- the compound affects regulation of mitochondrial membrane potential, in Heart, Cell Line (PMID 24968061)

Compound: 1-piperonylpiperazine (MeSH C078092)
